DLAT (Homo sapiens): relations recorded in KEGG
The pairs below are inferred automatically from reactions and complexes. Any citations are for those, not for the pair itself.

DLAT catalyses a step that follows the step catalysed by AANAT; ACAA1 [PMID 2198287, 6766863, 11330072]; ACAA2 [PMID 2198287, 3174635, 4721607, 8241273, 9045657, 16049940 and 1 more]; ACAT1 [PMID 2198287, 3174635, 5725512, 9045657, 16049940, 17371050 and 2 more]; ACOT2 [PMID 3174635, 9045657, 16049940, 16940157, 20470824, 22465940 and 3 more]; ACOT4; ACSL4; ACSM5; AKR1B10; ALAS1 [PMID 1939222, 3174635, 9045657, 16049940, 16121195]; ALAS2 [PMID 1939222, 3174635, 9045657, 16049940, 16121195]; ALDH6A1 [PMID 1527093, 2198287]; ASAH1; AWAT2; BAAT; CERS1; CES5A; CHAT; COASY; CPT1A; CPT1B; CPT1C; CPT2; ELOVL6; GCAT.
DLAT catalyses a step that follows the step catalysed by GNPAT; GNPNAT1; GPAT3; HGSNAT; HIBCH [PMID 3174635, 8824301, 9045657, 16049940]; JMJD7-PLA2G4B; LPCAT2; LPCAT3; LPCAT4; LPGAT1; MBOAT1; MBOAT7; NAGS [PMID 3174635, 9045657, 12459178, 15050968, 16049940]; NAT1; NAT2; PAFAH2; PIGW; PLA2G10; PLA2G12A; PLA2G12B; PLA2G1B; PLA2G2A; PLA2G2C; PLA2G2D; PLA2G2E.
DLAT catalyses a step that follows the step catalysed by PLA2G2F; PLA2G3; PLA2G4A; PLA2G4B; PLA2G4E; PLA2G5; PLA2G6; PLB1; PPT1; SAT2; SCP2 [PMID 2198287, 10706581]; SLC27A5; SOAT1; SPTLC1; TAFAZZIN.
DLAT catalyses a step that precedes the step catalysed by AACS [PMID 2198287]; AANAT; AASDHPPT; ACAA1 [PMID 2198287, 6766863, 11330072]; ACAA2 [PMID 2198287, 3174635, 4721607, 8241273, 9045657, 16049940 and 1 more]; ACAT1 [PMID 2198287, 3174635, 5725512, 9045657, 16049940, 17371050 and 2 more]; ACOT2; ACSL4; ACSM5 [PMID 2198287]; AKR1B10; ALAS1; ALAS2; ALDH6A1 [PMID 1527093, 2198287, 10947204]; ASAH1; AWAT2; BAAT; CERS1; CES5A; CHAT; COASY; CPT1A [PMID 2198287, 9691089]; CPT1B [PMID 2198287, 9344464]; CPT1C [PMID 2198287]; CPT2 [PMID 1528846, 2198287]; ELOVL6.
DLAT catalyses a step that precedes the step catalysed by GCAT; GNPNAT1; GPAT3; HGSNAT; HIBCH; JMJD7-PLA2G4B; LPCAT2; LPCAT4; NAGS [PMID 3174635, 9045657, 12459178, 15050968, 16049940]; NAT1; NAT2; PAFAH2; PIGW; PLA2G10; PLA2G12A; PLA2G12B; PLA2G1B; PLA2G2A; PLA2G2C; PLA2G2D; PLA2G2E; PLA2G2F; PLA2G3; PLA2G4A; PLA2G4B.
DLAT catalyses a step that precedes the step catalysed by PLA2G4E; PLA2G5; PLA2G6; PLB1; PPT1; SAT2; SCP2 [PMID 2198287, 10706581]; SLC27A5 [PMID 2198287]; SOAT1; SPTLC1.